DNA-binding protein SATB1
KEGG ortholog K23225
Symbol: SATB1

Diseases
- Developmental delay with dysmorphic facies and dental anomalies (H02686)

Functional classification
- KEGG Orthology (KO) > Brite Hierarchies > Protein families: genetic information processing > Transcription factors
- KEGG Orthology (KO) > Brite Hierarchies > Protein families: genetic information processing > Chromosome and associated proteins
- Transcription factors > Eukaryotic type > Helix-turn-helix > Homeo domain CUT
- Chromosome and associated proteins > Eukaryotic type > Chromatin remodeling factors > Other chromatin remodeling factors

Genes in model organisms
- Homo sapiens (human): SATB1
- Mus musculus (house mouse): Satb1
- Rattus norvegicus (rat): Satb1
- Danio rerio (zebrafish): satb1a, satb1b

References
- Dickinson LA et al. A tissue-specific MAR/SAR DNA-binding protein with unusual binding site recognition. Cell 70:631-45 (1992) PMID:1505028
